Organisms with evidence: Arabidopsis thaliana
Source: MetaCyc

Reaction steps:
1. L-homomethionine + 2 oxygen + 2 reduced [NADPH-hemoprotein reductase] => (E)-4-(methylsulfanyl)butanal oxime + CO2 + 3 H2O + 2 oxidized [NADPH-hemoprotein reductase] (EC 1.14.14.42)
   enzyme: CYP79F2 homomethionine monooxygenase [Arabidopsis thaliana], encoded by CYP79F2 (At1g16400)
   enzyme: CYP79F1 homomethionine monooxygenase [Arabidopsis thaliana], encoded by CYP79F1 (At1g16410)
2. (E)-4-(methylsulfanyl)butanal oxime + oxygen + a reduced [NADPH-hemoprotein reductase] => 1-(methylsulfanyl)-4-aci-nitrobutane + H2O + an oxidized [NADPH-hemoprotein reductase]
   enzyme: CYP83A1 monooxygenase [Arabidopsis thaliana], encoded by CYP83A1 (At4g13770)
3. 1-(methylsulfanyl)-4-aci-nitrobutane + glutathione => (E)-1-(glutathion-S-yl)-N-hydroxy-ω-(methylsulfanyl)butan-1-imine + H2O (spontaneous)
   enzyme: Cytochrome P450 83A1 [Arabidopsis thaliana], encoded by CYP83A1 (At4g13770)
4. (E)-1-(glutathion-S-yl)-N-hydroxy-ω-(methylsulfanyl)butan-1-imine + H2O => (E)-1-(L-cysteinylglycin-S-yl)-N-hydroxy-ω-(methylsulfanyl)butan-1-imine + L-glutamate (EC 3.4.19.16)
   enzyme: 4-methylthiobutylhydroximoyl-glutathione γ-glutamyl peptidase [Arabidopsis thaliana], encoded by GGP1 (At4g30530)
5. (E)-1-(L-cysteinylglycin-S-yl)-N-hydroxy-ω-(methylsulfanyl)butan-1-imine + H2O => (E)-1-(L-cystein-S-yl)-N-hydroxy-ω-(methylsulfanyl)butan-1-imine + glycine (EC 3.4.13.23)
   no enzyme is linked to this step in the database
6. (E)-1-(L-cystein-S-yl)-N-hydroxy-ω-(methylsulfanyl)butan-1-imine + H2O => (E)-ω-(methylsulfanyl)butyl-thiohydroximate + pyruvate + ammonium (EC 4.4.1.13)
   enzyme: (E)-1-(L-cystein-S-yl)-N-hydroxy-ω-(methylsulfanyl)butan-1-imine C-S lyase [Arabidopsis thaliana], encoded by SUR1 (At2g20610); cofactors: pyridoxal 5'-phosphate
7. (E)-1-(L-cysteinylglycin-S-yl)-N-hydroxy-ω-(methylsulfanyl)butan-1-imine + H2O => (E)-ω-(methylsulfanyl)butyl-thiohydroximate + L-seryl-glycine (EC 4.4.1.M2)
   enzyme: (E)-1-(glycylcystein-S-yl)-4-(methylthio)-butylhydroximate C-S lyase [Arabidopsis thaliana], encoded by SUR1 (At2g20610); cofactors: pyridoxal 5'-phosphate
   follows step 4
8. UDP-α-D-glucose + (E)-ω-(methylsulfanyl)butyl-thiohydroximate => H+ + 3-(methylsulfanyl)propyl-desulfoglucosinolate + UDP (EC 2.4.1.195)
   enzyme: UDP-glucose: 4-methylthiobutylhydroximate S-glucosyltransferase [Arabidopsis thaliana], encoded by UGT74B1 (At1g24100)
   follows step 6
9. 3'-phosphoadenylyl-sulfate + 3-(methylsulfanyl)propyl-desulfoglucosinolate => adenosine 3',5'-bisphosphate + H+ + glucoiberverin (EC 2.8.2.38)
   enzyme: 3-methylthiopropyl-desulfoglucosinolate sulfotransferase [Arabidopsis thaliana], encoded by SOT17 (At1g18590)
   enzyme: 3-(methylthio)propyl-desulfoglucosinolate sulfotransferase [Arabidopsis thaliana], encoded by SOT18 (At1g74090)
10. glucoiberverin + oxygen + NADPH + H+ => glucoiberin + NADP+ + H2O (EC 1.14.13.237)
   enzyme: omega-(methylthio)alkylglucosinolate S-oxygenase (glucosinolate S-oxygenase 1), gene not recorded
11. glucoiberin + oxygen + H2O => 3-hydroxypropyl-glucosinolate + methanesulfonate + H+ (EC 1.14.11.M9)
   enzyme: 3-(methylsulfinyl)propyl-glucosinolate hydroxylase [Arabidopsis thaliana], encoded by AOP3 (At4g03050)
12. 3-hydroxypropyl-glucosinolate + benzoyl-CoA => glucomalcommin + coenzyme A
   no enzyme is linked to this step in the database
13. 3-hydroxypropyl-glucosinolate + sinapoyl-CoA => 3-sinapoyloxypropylglucosinolate + coenzyme A
   no enzyme is linked to this step in the database
   follows step 11
14. glucoiberin + oxygen => H+ + sinigrin + methanesulfonate (EC 1.14.11.M8)
   enzyme: 3-(methylsulfinyl)propyl-glucosinolate dioxygenase [Arabidopsis thaliana], encoded by AOP2 (Q945B5)
   follows step 10

Genes (10): CYP79F2, CYP79F1, CYP83A1, GGP1, SUR1, UGT74B1, SOT17, SOT18, AOP3, AOP2

Pathway name: glucosinolate biosynthesis from homomethionine

Identifier: PWY-1187
Pathway class: Glucosinolate Biosynthesis
Linked pathways: L-homomethionine -> L-homomethionine biosynthesis
Expected taxonomic range: Brassicales
